AP2M1: pathway-derived functional interactions
Reactome functional interaction network. Organism: Homo sapiens.

- AP2M1 acts on [activation, same complex, shared input] WNT5A.
- AP2M1 acts on [activation] FZD2, FZD5, ROR2.
- AP2M1 inhibits (-) [inhibition, same complex, shared input] CD3D, CD3G, CD4, CFTR, IGF2R, IL7R, KIAA0319, M6PR, SCARB2, SLC18A3, SLC2A8, TF, TFRC, TGOLN2, VAMP4.
- AP2M1 is acted on by [activation] ARF6, ARFGAP1, PPP1CA.
- AP2M1 is acted on by [catalysis, same complex, shared input] MAPK1, RPS6KA1, RPS6KA2, RPS6KA3, RPS6KA4, RPS6KA5, RPS6KA6.
- AP2M1 is acted on by [catalysis] DNAL4, PRKCA, PRKCB, PRKCG.
- AP2M1 is functionally linked, without direction, to [same complex, same reaction] CCL11, EDN1.
- AP2M1 is functionally linked, without direction, to [same complex, shared input] AAK1, ACTR2, ACTR3, ADRB2, AGFG1, AMPH, AP2A1, AP2A2, AP2B1, AP2S1, APOB, AREG, ARPC1A, ARPC2, ARPC3, ARPC4, ARPC5, ARRB1, ARRB2, ATP6V1H, AVP, AVPR2, BIN1, BTC, CBL, CCL4, CD28, CD74, CD8B, CHRM2, CLTA, CLTB, CLTC, CLTCL1, CTTN, DAB2, DNAJC6, DNM1, DNM2, DVL2, EFNB1, EFNB2, EFNB3, EGF, EGFR, EPGN, EPHB1, EPHB2, EPHB3, EPHB4, EPHB6, EPS15L1, EREG, F2, FCHO1, FCHO2, FLJ00404, FNBP1, FNBP1L, FZD4, GAK, GAPVD1, GRB2, HBEGF, HGS, HIP1, HIP1R, HLA-DPA1, HLA-DPB1, HLA-DQA1, HLA-DQA2, HLA-DQB1, HLA-DQB2, HLA-DRA, HLA-DRB1, HLA-DRB3, HLA-DRB4, HLA-DRB5, HSPA8, ITSN1, KIF4A, KIF4B, L1CAM, LDLR, LDLRAP1, LRP2, MYO6, NECAP1, NGF, NTRK1, OCRL, PACSIN2, PCSK9, PICALM, PIK3C2A, RAB5A, REPS1, REPS2, RPS27A, SGIP1, SH3GL2, SH3KBP1, SNX9, STAM, STAM2, STON2, SYNJ1, SYNJ2, SYT1, SYT2, SYT9, TGFA, TRIP10, UBA52, UBB, UBC, VAMP2, VAMP3, VAMP7, VAMP8, VLDLR, WASL.
- AP2M1 is functionally linked, without direction, to [shared input] GRIA1, GRIA2, GRIA3, GRIA4, GRIP1, GRIP2, PICK1.
- AP2M1 is inhibited by (-) [inhibition, same complex, shared input] EPN1, EPN2, EPS15.
- AP2M1 is inhibited by (-) [inhibition] UBQLN2.